Regulon: LexA regulon
Organism: Saccharopolyspora erythraea NRRL 2338
Source: RegPrecise 3
Regulator type: Transcription factor
Regulation mode: repressor
Size: 6 genes in 4 operons
Method: comparative genomics reconstruction; positions are relative to the first gene's start codon
Biological process: SOS response
Effector: DNA damage
Regulator family: LexA
Regulator locus tag: SACE_1760, SACE_2836
Regulog: LexA - Frankineae/Propionibacterineae/Pseudonocardiaceae

Regulated operons:
- ruvC-ruvA-ruvB. Site: TCGAACGCGTGTTCAG at -37 (score 5.1). Genes: ruvC (SACE_2021): Crossover junction endodeoxyribonuclease RuvC (EC 3.1.22.4); ruvA (SACE_2022): Holliday junction DNA helicase RuvA; ruvB (SACE_2023): Holliday junction DNA helicase RuvB.
- lexA. Sites: TCGAATGGATGTTCGA at -180 (score 5.1); TCGAACCTGCGTGCGA at -164 (score 4.8); TCGAACAGGTGTTTGA at -98 (score 5.6). Genes: lexA (SACE_1760): SOS-response repressor and protease LexA (EC 3.4.21.88).
- recA. Site: TCGAACACCCGTTCGT at -143 (score 5.5). Genes: recA (SACE_1736): Recombinase A.
- hsdR. Site: AGGAACAGGCGGTCGA at -177 (score 4.1). Genes: hsdR (SACE_0868): Type I restriction-modification system, restriction subunit R (EC 3.1.21.3).
